Organism: Homo sapiens

Regulation collected from pathway and interaction resources:
1. STK16 (Serine/threonine-protein kinase 16) acts on [this gene product] [PhosphoSite, SIGNOR, dbPTM, iPTMnet; PMID 18184589]
2. Phosphorylation at Thr100 by STK16 [SIGNOR, dbPTM; PMID 18184589]
3. Phosphorylation at Thr101 by STK16 [PhosphoSite]
4. Binding partners, no direction known: CAPNS1 [HPRD, SPIKE; PMID 16169070]; RWDD1 [HPRD, HuRI, InnateDB, IntAct, SPIKE; PMID 16189514, 25416956, 32296183]; ZC3H15 [HINT, HuRI, IntAct; PMID 33961781, 35271311, 21516116, 25416956, 32296183]

Intercellular roles and location: intracellular

Target: DRG1
Identifier: Q9Y295
Protein name: Developmentally-regulated GTP-binding protein 1